pathway: Dormancy and Sporulation

ModelSEED model template for human. Each reaction is followed by the functional roles that bring it into a model.

2 H+ + 2 O2- => O2 + H2O2 (rxn00206; conditional)
  requires: Manganese superoxide dismutase (EC 1.15.1.1) OR Superoxide dismutase [Fe] (EC 1.15.1.1) OR Superoxide dismutase [Cu-Zn] precursor (EC 1.15.1.1) OR Superoxide dismutase [Mn] (EC 1.15.1.1) OR Superoxide dismutase [Cu-Zn] (EC 1.15.1.1)